# Collagen type XXII trimer
Organism: Mus musculus
Complex Portal accession: CPX-3004
Also called: Type XXII collagen
Assembly: Homotrimer

Fibril-associated collagen with interrupted triple helices (FACIT) that acts as a cell adhesion ligand for skin epithelial cells and fibroblasts.

Properties: Triple-helices consisting of about 1000 amino acids per chain forming a coiled coil structure. Each polypeptide forms a left-handed helix in which every third residue, glycine, comes into the centre of the superhelix.

Gene Ontology: extracellular matrix structural constituent (GO:0005201); protein binding, bridging (GO:0030674); collagen type XXII trimer (GO:1990321)

Components:
Col22a1 (UniProt E9Q7P1), 3 copies

Evidence: biological system reconstruction evidence based on inference from background scientific knowledge used in manual assertion (ECO:0005547)
References: PMID 1916105, PMID 17876790